PET20 (SGD:S000006080)
GO-CAM causal activity model. Organism: Saccharomyces cerevisiae S288C.

Annotated activities:
- PET20 acts in aerobic respiration [mutant phenotype: PMID 16491469]
- PET20 has no recorded molecular function [no data found: GO_REF:0000015]
Other statements:
- PET20 (located in mitochondrion) [direct assay: PMID 16491469]